Relations of Homo sapiens PYCR2 in HumanCyc, through Pathway Commons
The pairs below are inferred automatically from reactions and complexes. Any citations are for those, not for the pair itself.

PYCR2 catalyses a step that follows the step catalysed by PRODH [PMID 2722838, 9514741, 11280728, 15662599, 16730026, 19648921 and 3 more].
PYCR2 catalyses a step that precedes the step catalysed by EPRS1 [PMID 1556743, 1988429, 2227938, 2722838, 3290852, 8188258]; PARS2 [PMID 2722838, 9514741, 15779907, 16730026, 19648921, 23024808 and 1 more]; PRODH [PMID 2722838, 11280728, 22333530].